MNXR188946: UDP-N-acetyl-D-glucosamine exchange

Reaction: UDP-N-acetyl-alpha-D-glucosamine (MNXM1104529) [side 1] = UDP-N-acetyl-alpha-D-glucosamine (MNXM1104529) [side 2]
Mass and charge balanced. Transport between compartments.
Compounds:
- UDP-N-acetyl-alpha-D-glucosamine (MNXM1104529; chebi:57705), C17H25N3O17P2, charge -2, SMILES CC(=O)N[C@H]1[C@@H](OP(=O)([O-])OP(=O)([O-])OC[C@H]2O[C@@H](N3C=CC(=O)NC3=O)[C@H](O)[C@@H]2O)O[C@H](CO)[C@@H](O)[C@@H]1O

The same reaction in each source database:
- BiGG EX_uacgam_e (UDP-N-acetyl-D-glucosamine exchange): UDP-N-acetyl-D-glucosamine [model boundary] = UDP-N-acetyl-D-glucosamine [extracellular]
- BiGG UACGAMtex (UDP-N-acetyl-D-glucosamine transport via diffusion (extracellular to periplasm)): UDP-N-acetyl-D-glucosamine [periplasm] = UDP-N-acetyl-D-glucosamine [extracellular]
- ModelSEED rxn09342 (UDP-N-acetyl-D-glucosamine transport via diffusion (extracellular to periplasm); UACGAMtex; UDP-N-acetyl-D-glucosamine transport via diffusion): UDP-N-acetylglucosamine [inside] = UDP-N-acetylglucosamine [outside]
- ModelSEED rxn29913 (TRANS-RXNBWI-115630.ce.maizeexp.UDP-N-ACETYL-D-GLUCOSAMINE_UDP-N-ACETYL-D-GLUCOSAMINE; UDP-N-acetyl-D-glucosamine transport via diffusion): UDP-N-acetylglucosamine [outside] = UDP-N-acetylglucosamine [inside]
- ModelSEED rxn38782 (TRANS-RXNBWI-115630.cg.maizeexp.UDP-N-ACETYL-D-GLUCOSAMINE_UDP-N-ACETYL-D-GLUCOSAMINE; UDP-N-acetyl-D-glucosamine transport via diffusion): UDP-N-acetylglucosamine [inside] = UDP-N-acetylglucosamine [outside]
- VMH HMR_7435: UDP-N-acetyl-alpha-D-glucosamine(2-) [cytosol] => UDP-N-acetyl-alpha-D-glucosamine(2-) [Golgi]
